Histidine decarboxylase (gene HDC, UniProt P19113, HMDBP00885, locus 15q21-q22); also called HDC

Organism: Homo sapiens
Type: enzyme
EC: 4.1.1.22
General function: Involved in carboxy-lyase activity
Specific function: Catalyzes the biosynthesis of histamine from histidine.
Domains: Pyridoxal_deC (PF00282)

Reactions
reaction R01167 (experimental data)

Associated metabolites
L-Histidine (PMID 16790022, 16960050, 17227057, 17075268, 17191019); Histamine; Pyridoxal 5'-phosphate; Carnosine (PMID 3095942); Pyruvic acid; Carbon dioxide; Spermine; Spermidine; Norspermidine; N1-Acetylspermine; Putrescine

Pathways
histamine biosynthesis; Histidine metabolism (SMP00044); Histidine metabolism (map00340); Histidinemia (SMP00191)

Gene Ontology
Biological process: catecholamine biosynthetic process; histidine catabolic process; histamine biosynthetic process
Cellular component: neuronal cell body; cytosol; dendrite
Function: binding; catalytic activity; lyase activity; carbon-carbon lyase activity; carboxy-lyase activity; cofactor binding; pyridoxal phosphate binding
Molecular function: amino acid binding; pyridoxal phosphate binding; histidine decarboxylase activity
Process: metabolic process; cellular metabolism; cellular amino acid and derivative metabolic process; amino acid and derivative metabolism; metabolism; physiological process; cellular metabolic process; organic acid metabolic process; oxoacid metabolic process; carboxylic acid metabolic process; amino acid metabolism

References
PMID 15489334, PMID 16959974, PMID 2216786, PMID 1768863, PMID 1425659, PMID 8288622, PMID 12477932